ZNF774 (Homo sapiens): relations recorded in Comparative Toxicogenomics Database
Gene-to-gene relations here were derived automatically, often by joining two papers through a shared chemical. They need not mean that one gene acts on the other.

ZNF774 has its expression controlled by TGFB1 [PMID 30165855].
ZNF774 is affected by 17beta-estradiol [PMID 30165855]; 2-palmitoylglycerol [PMID 37199045]; N(alpha)-methyl-L-tryptophan [PMID 31054353]; all-trans-retinoic acid [PMID 33167477]; aristolochic acid A [PMID 33212167]; benzo[a]pyrene [PMID 27901495]; butanal [PMID 26079696]; cisplatin [PMID 27392435]; propanal [PMID 26079696]; sunitinib [PMID 31533062]; triclosan [PMID 30510588].